Organism: Caenorhabditis elegans

Steps, following the curated links (steps without a link are placed after those that make their inputs):

(1) Translocation
Equation: Akt/SGK-1_p (akt-1) {phosphorylated} [extrinsic component of cytoplasmic side of plasma membrane] → Akt/SGK-1_p (akt-1) {phosphorylated} [nucleus]
PMID: 19159343, 17988211, 16839734
Follows, from another pathway: AKT(PKB) activation signaling ( Insulin receptor signaling (C. elegans) ); AKT(PKB)-TOR signaling ( Insulin receptor signaling (C. elegans) )
Followed by: step 2

(2) Phosphorylation reaction
Equation: Daf-16 → Daf-16_p {phosphorylated}
Location: nucleus
Catalysed by: Akt/SGK-1_p (akt-1) {phosphorylated}
PMID: 17419990, 17364197, 17988211, 16839734, 19159343
Followed by: step 3

(3) Translocation
Equation: Daf-16_p {phosphorylated} [nucleus] → Daf-16_p {phosphorylated} [cytosol]
PMID: 17364197, 17988211, 16839734, 19159343

(4) Phosphorylation reaction
Equation: Daf-16 → Daf-16_p {phosphorylated}
Location: cytosol
Catalysed by: Akt/SGK-1_p (akt-1) {phosphorylated} [extrinsic component of cytoplasmic side of plasma membrane]
PMID: 16839734
Follows, from another pathway: AKT(PKB) activation signaling ( Insulin receptor signaling (C. elegans) ); AKT(PKB)-TOR signaling ( Insulin receptor signaling (C. elegans) )

Genes (2): akt-1, daf-16

Name of the pathway: Negative regulation of gene expression ( Insulin receptor signaling (C. elegans) )
INOH (Pathway Commons 12) MI0033993

PMID: 17988211, 16839734, 19159343